Automatic matches of the figure's words to Homo sapiens gene names (unchecked): SRC, GAB2, STAT3, MCL1, PIM1, VEGFC

Caption: Figure 1. STAT3 and STAT5 signaling in normal and transformed cells. In normal cells, cytokines binding to their receptors results in the activation of JAK tyrosine kinases and STAT3 or STAT5 (STAT3/5). Tyrosine phosphorylated STAT3/5 proteins dimerize and translocate to the nucleus to regulate gene expression. Whereas STAT3/5 activation is tightly regulated in normal cells, the oncogenic activation of tyrosine kinases causes constitutive tyrosine phosphorylation of STAT3/5. This leads to permanent changes in the expression of genes that control cellular processes such as proliferation survival, angiogenesis, and immune response which are commonly disrupted in cancer. Constitutively active STAT5 and possibly STAT3 proteins also interact with the scaffolding adaptor Gab2 in the cytoplasm of transformed cells to activate the PI3-Kinase/Akt pathway, which plays an important role in survival, proliferation, and metabolism regulation. This figure was produced using Servier Medical Art: www.servier.com
Paper: Oxidative metabolism in cancer. Jérome Bourgeais, et al. JAKSTAT. 2013 Oct 1;2(4):e25764. PMC3876433
Pathway figure: Oxidative metabolism in cancer
